RPPA analysis in HeyA8-MDR treated with ZA
Rac1/Pak1/p38/MMP-2 axis regulates angiogenesis in ovarian cancer. Vianey Gonzalez-Villasana, et al. Clin Cancer Res. ;21(9):2127-2137. PMC4417466, F5

RPPA analysis in HeyA8-MDR treated with ZA. (A) RPPA showing decrease in phospho-p38. Red color shows upregulation of proteins in response to ZA and green color downregulation. IPA network showing the Rac1/Pak1/p38/MMP-2 pathway (B). Pink color of molecules indicates upregulation of proteins, red color represents higher levels of protein upregulation, whereas the protein that were not analized are in white.

Candidate Homo sapiens genes, from OCR of the figure and alias matching: GRB14, GRB2, CRK, GRB7, APP, BAX, UNK, CTNNB1, BAD, SRC, PXN, ERBB2, EGFR, STMN1, EIF4EBP1, MYC, RELA, RB1, MSH2, STAT3, FN1, SP7, TP53, YAP1, RAD51, MMP2
